# glmS regulon

Organism: Clostridium kluyveri DSM 555
Source: RegPrecise 3
Regulator type: RNA regulatory element
Size: 1 genes in 1 operons
Method: comparative genomics reconstruction; positions are relative to the first gene's start codon

Regulated operons:
Operon glmS
  Element: AAGCATAAAAAGCGC... at -372 (score 105.4)
  glmS (CKL_0317): Glucosamine--fructose-6-phosphate aminotransferase [isomerizing] (EC 2.6.1.16)

Biological process: Amino sugar metabolism
Effector: Glucosamine-6-phosphate
Regulator family: RF00234
Regulog: glmS - Clostridiaceae
